Streptomycin biosynthesis in Staphylococcus aureus
Subsystem of Staphylococcus aureus N315 (BioModels MODEL2007150001), a genome-scale metabolic model of Staphylococcus aureus. It holds 6 reactions and 2 genes.
The model assigns no subsystems; reactions are grouped by the KEGG pathway of their KEGG reaction, so a group may be only a fragment of its pathway.

1. L-Arginine:1-amino-1-deoxy-scyllo-inositol-4-phosphate (R03477), EC 2.1.4.2
   L-Arginine + 1-Amino-1-deoxy-scyllo-inositol 4-phosphate ⇌ L-Ornithine + 1-Guanidino-1-deoxy-scyllo-inositol 4-phosphate  (cytosol)
   KEGG R03477

2. 1D-1-Guanidino-3-amino-1,3-dideoxy-scyllo-inositol:pyruvate (R03502), EC 2.6.1.56
   1D-1-Guanidino-3-amino-1,3-dideoxy-scyllo-inositol + Pyruvate ⇌ 1D-1-Guanidino-1-deoxy-3-dehydro-scyllo-inositol + L-Alanine  (cytosol)
   KEGG R03502

3. ATP:D-glucose 6-phosphotransferase (R00299), EC 2.7.1.1, 2.7.1.2
   ATP + D-Glucose ⇌ ADP + D-Glucose 6-phosphate  (cytosol)
   Genes: SA1377
   KEGG R00299

4. 1D-myo-Inositol 3-phosphate phosphahydrolase (R01187), EC 3.1.3.25
   1D-myo-Inositol 3-phosphate + H2O ⇌ myo-Inositol + Orthophosphate  (cytosol)
   Genes: SA0958
   KEGG R01187

5. dTDPglucose 4,6-hydro-lyase (R06513), EC 4.2.1.46
   dTDP-glucose ⇌ dTDP-4-oxo-6-deoxy-D-glucose + H2O  (cytosol)
   KEGG R06513

6. dTDP-4-dehydro-6-deoxy-D-glucose 3,5-epimerase (R06514), EC 5.1.3.13
   dTDP-4-oxo-6-deoxy-D-glucose ⇌ dTDP-4-dehydro-beta-L-rhamnose  (cytosol)
   KEGG R06514

Genes: SA1377, SA0958